Curated chemical-gene interactions, Comparative Toxicogenomics Database
Organism: Rattus norvegicus

The compound results in increased expression of mRNA:
- Akr1c14, Cyp1a1, Cyp1b1 (PMID 21604763)

The compound results in increased activity of protein:
- Ahr (PMID 21604763)

Compound: 6-methylbenzo(a)pyrene (MeSH C017503)
